Pathway: spermidine biosynthesis
Organism: Prochlorococcus marinus (strain SARG / CCMP1375 / SS120)

Class: Amine and polyamine biosynthesis

Sub-pathway: spermidine from putrescine
Step 1 of 1: Polyamine aminopropyltransferase, gene speE (Pro_1848), UniProt Q7V9I5, EC 2.5.1.16
  S-adenosyl 3-(methylsulfanyl)propylamine + putrescine = S-methyl-5'-thioadenosine + spermidine + H(+) [RHEA:12721]
  Location: Cytoplasm
  Function: Catalyzes the irreversible transfer of a propylamine group from the amino donor S-adenosylmethioninamine (decarboxy-AdoMet) to putrescine (1,4-diaminobutane) to yield spermidine.
  Evidence for the pathway: by sequence model
